Thiamine diphosphate biosynthesis in Neisseria meningitidis serogroup B (strain ATCC BAA-335 / MC58)

Class: Cofactor biosynthesis

Member: Phosphomethylpyrimidine synthase, gene thiC (NMB2040), UniProt Q9JXI0, EC 4.1.99.17
  5-amino-1-(5-phospho-beta-D-ribosyl)imidazole + S-adenosyl-L-methionine = 4-amino-2-methyl-5-(phosphooxymethyl)pyrimidine + CO + 5'-deoxyadenosine + formate + L-methionine + 3 H(+) [RHEA:24840]
  Cofactors: [4Fe-4S] cluster
  Evidence for the pathway: by sequence model
Member: Thiazole synthase, gene thiG (NMB2071), UniProt Q9JXF5, EC 2.8.1.10
  [ThiS sulfur-carrier protein]-C-terminal-Gly-aminoethanethioate + 2-iminoacetate + 1-deoxy-D-xylulose 5-phosphate = [ThiS sulfur-carrier protein]-C-terminal Gly-Gly + 2-[(2R,5Z)-2-carboxy-4-methylthiazol-5(2H)-ylidene]ethyl phosphate + 2 H2O + H(+) [RHEA:26297]
  Location: Cytoplasm
  Evidence for the pathway: by sequence model

Sub-pathway: thiamine phosphate from 4-amino-2-methyl-5-diphosphomethylpyrimidine and 4-methyl-5-(2-phosphoethyl)-thiazole
Step 1 of 1: Thiamine-phosphate synthase, gene thiE (NMB2069), UniProt Q9JXF7, EC 2.5.1.3
  2-[(2R,5Z)-2-carboxy-4-methylthiazol-5(2H)-ylidene]ethyl phosphate + 4-amino-2-methyl-5-(diphosphooxymethyl)pyrimidine + 2 H(+) = thiamine phosphate + CO2 + diphosphate [RHEA:47844]
  2-(2-carboxy-4-methylthiazol-5-yl)ethyl phosphate + 4-amino-2-methyl-5-(diphosphooxymethyl)pyrimidine + 2 H(+) = thiamine phosphate + CO2 + diphosphate [RHEA:47848]
  4-methyl-5-(2-phosphooxyethyl)-thiazole + 4-amino-2-methyl-5-(diphosphooxymethyl)pyrimidine + H(+) = thiamine phosphate + diphosphate [RHEA:22328]
  Cofactors: Mg(2+)
  Function: Condenses 4-methyl-5-(beta-hydroxyethyl)thiazole monophosphate (THZ-P) and 2-methyl-4-amino-5-hydroxymethyl pyrimidine pyrophosphate (HMP-PP) to form thiamine monophosphate (TMP).
  Evidence for the pathway: by sequence model
